Organism: Escherichia coli K-12 MG1655
General function: transmembrane transport

Protein: UPF0226 protein YfcJ (yfcJ, b2322, UniProt P77549)